6-formylindolo(3,2-b)carbazole
Danio rerio, Comparative Toxicogenomics Database, MeSH C111855

6-formylindolo(3,2-b)carbazole results in increased expression of mRNA:
- cyp1a, cyp1b1, cyp1c1 (PMID 19615353)

Interactions in context:
- [6-formylindolo(3,2-b)carbazole co-treated with GW 3965] results in increased expression of ABCA1A mRNA (PMID 32109521)
- [Tretinoin co-treated with 6-formylindolo(3,2-b)carbazole co-treated with GW 3965] results in increased expression of ABCA1A mRNA (PMID 32109521)
- 6-formylindolo(3,2-b)carbazole binds to and results in increased activity of AHR1B protein (PMID 19615353)
- 6-formylindolo(3,2-b)carbazole inhibits the reaction [Tetrachlorodibenzodioxin binds to AHR1B protein] (PMID 19615353)
- 6-formylindolo(3,2-b)carbazole binds to and results in increased activity of AHR2 protein (PMID 19615353)
- 6-formylindolo(3,2-b)carbazole inhibits the reaction [Tetrachlorodibenzodioxin binds to AHR2 protein] (PMID 19615353)
- AHR2 protein affects the reaction [[6-formylindolo(3,2-b)carbazole co-treated with XAV939] results in increased expression of CYP1A mRNA] (PMID 25711857)
- AHR2 protein affects the reaction [6-formylindolo(3,2-b)carbazole results in increased expression of CYP1A mRNA] (PMID 19615353, 25711857)
- AHR2 protein affects the reaction [6-formylindolo(3,2-b)carbazole results in increased expression of CYP1B1 mRNA] (PMID 19615353)
- AHR2 protein affects the reaction [[kenpaullone co-treated with 6-formylindolo(3,2-b)carbazole] results in increased expression of AXIN2 mRNA] (PMID 25711857)
- AHR2 protein affects the susceptibility to 6-formylindolo(3,2-b)carbazole (PMID 25711857)
- [AHR2 protein co-treated with 6-formylindolo(3,2-b)carbazole] results in increased expression of AXIN2 mRNA (PMID 25711857)
- [kenpaullone co-treated with 6-formylindolo(3,2-b)carbazole] results in increased expression of AXIN2 mRNA (PMID 25711857)
- [XAV939 co-treated with 6-formylindolo(3,2-b)carbazole] results in increased expression of AXIN2 mRNA (PMID 25711857)
- [6-formylindolo(3,2-b)carbazole co-treated with kenpaullone] results in increased expression of CYP1A mRNA (PMID 25711857)
- [6-formylindolo(3,2-b)carbazole co-treated with XAV939] results in increased expression of CYP1A mRNA (PMID 25711857)
- [GW 3965 co-treated with 6-formylindolo(3,2-b)carbazole] results in increased expression of CYP1A mRNA (PMID 32109521)
- [GW 3965 co-treated with Tretinoin co-treated with 6-formylindolo(3,2-b)carbazole] results in increased expression of CYP1A mRNA (PMID 32109521)
- [Tretinoin co-treated with 6-formylindolo(3,2-b)carbazole] results in increased expression of CYP1A mRNA (PMID 32109521)
- [6-formylindolo(3,2-b)carbazole co-treated with Tretinoin co-treated with GW 3965] results in increased expression of IFNG1 mRNA (PMID 32109521)
- 6-formylindolo(3,2-b)carbazole inhibits the reaction [Tretinoin results in increased expression of IL17A/F3 mRNA] (PMID 32109521)
- [GW 3965 co-treated with 6-formylindolo(3,2-b)carbazole] inhibits the reaction [Tretinoin results in increased expression of IL17A/F3 mRNA] (PMID 32109521)
- 6-formylindolo(3,2-b)carbazole inhibits the reaction [Tretinoin results in increased expression of IL22 mRNA] (PMID 32109521)
- [6-formylindolo(3,2-b)carbazole co-treated with Tretinoin] results in increased expression of TNFA mRNA (PMID 32109521)
- [GW 3965 co-treated with 6-formylindolo(3,2-b)carbazole co-treated with Tretinoin] results in increased expression of TNFA mRNA (PMID 32109521)
